# C1b-C1c:*-C6a:C5a+N1a-C1c+N1a; C5a-C1c:*-*:C1a+C1b+O5a-C1a+C1c+O1a
KEGG reaction class RC03288 (atom-type changes at the reaction centre, the different atoms and the matched atoms)

[Substrate-product pairs]
Aminoacetone / L-Allothreonine

[Reactions]
L-Allothreonine + NADP+ <=> Aminoacetone + CO2 + NADPH + H+ (R10852)

[Orthologs]
3-hydroxy acid dehydrogenase / malonic semialdehyde reductase [EC:1.1.1.381 1.1.1.-] (K16066)
